# Protease 7 (ompT, b0565, UniProt P09169)

Organism: Escherichia coli K-12 MG1655
EC: 3.4.23.49
General function: proteolysis
Specific function: Protease that can cleave T7 RNA polymerase, ferric enterobactin receptor protein (FEP), antimicrobial peptide protamine and other proteins. This protease has a specificity for paired basic residues.

## Gene Ontology
Function: aspartic-type endopeptidase activity; cell outer membrane; endopeptidase activity; integral component of membrane; intrinsic component of cell outer membrane; proteolysis; serine-type endopeptidase activity